Pathway figure: Main mechanisms for the implementation of the Warburg effect
Paper: The Role of NAD+, SIRTs Interactions in Stimulating and Counteracting Carcinogenesis. Ekaterina Podyacheva, et al. Int J Mol Sci. 2023 May;24(9). PMC10178434, F1
Candidate Homo sapiens genes, from OCR of the figure and alias matching: LDHA, LDHB, LDHC, GAPDH, GAPDHP44, GLS, MYC, ATP8A2, HIF1A

Caption: The main mechanisms for the implementation of the Warburg effect. The tumor process disrupts enzymatic systems of oxidative phosphorylation, impairs pyruvate transport into mitochondria, and causes multiple defects in the Krebs cycle. As a result, anaerobic glycolysis becomes the dominant pathway, leading to active synthesis of lactic acid and the development of acidosis in tumor tissue. This disrupts the function of lymphocytes. Increased glucose metabolism also leads to constant activity of LDH, which induces the regeneration of NAD+ and affects the concentration of reducing equivalents in mitochondria. The antiapoptotic protein GAPDH, which is necessary for the function of NAD+, promotes further tumor growth. The excess carbon and reduced equivalents resulting from enhanced glucose metabolism are used for the synthesis of nucleotides, lipids, and proteins. Research has shown that sirtuins can suppress the expression of HIF-1α, thus inhibiting glycolysis by blocking the expression of glycolytic enzymes. SIRT6 also suppresses cMYC and its targets, such as GLS1, to inhibit glutamine catabolism, which stimulates enhanced glucose uptake by tumor tissue. DNA damage in the nucleus induces the expression of SIRT4, which inhibits the activity of glutamate dehydrogenase, thereby regulating glutamine synthesis. ATP, adenosine triphosphate; GAPDH, glyceraldehyde phosphate dehydrogenase, LDH, lactate dehydrogenase; OXPHOS, oxidative phosphorylation; ROS, reactive oxygen species; TCA cycle, citric acid cycle.
